Automatic matches of the figure's words to Mus musculus gene names (unchecked): Adh1, Adh4, Idi1

Caption: Engineering scheme of FSE1 strain: Engineered strain was constructed by co-overexpressing the vital genes of squalene and ethanol production pathways. Overexpressed genes of squalene and ethanol production pathways are written in blue and green, respectively. Auto-downregulated genes of the fusel alcohol production pathway are mentioned in purple.
Paper: Self-Redirection of Metabolic Flux toward Squalene and Ethanol Pathways by Engineered Yeast. Robina Manzoor, et al. Metabolites. 2020 Feb;10(2):56. PMC7074498, F1
Pathway figure: Engineering scheme of FSE1 strain: Engineered strain was constructed by co-overexpressing the vital genes of squalene and ethanol production pathways
